A human signalling or metabolic network element (an asterisk marks a variant)

## Definition
PEP -- (PKLR,PKM) -> Pyruvate

## Steps
Step 1: PEP (Phosphoenolpyruvate) is converted or moved to Pyruvate by (PKLR,PKM).

## Metabolites
- Phosphoenolpyruvate (C00074)
- Pyruvate (C00022)

## Genes
- PKLR; pyruvate kinase L/R (GeneID 5313)
- PKM; pyruvate kinase M1/2 (GeneID 5315)

This network is Glycolysis.
KEGG network element N01606, Homo sapiens
Type: Reference

## Network maps
- Citrate cycle and pyruvate metabolism (nt06031)

## Pathways
- Pyruvate metabolism (hsa00620)
